Pathway figure: Revised model of de novo PC synthesis in Arabidopsis
Paper: Loss of Phosphoethanolamine N-Methyltransferases Abolishes Phosphatidylcholine Synthesis and Is Lethal. Weihua Chen, et al. Plant Physiol. 2019 Jan;179(1):124-142. PMC6324220, F11

Caption: Revised model of de novo PC synthesis in Arabidopsis. Denoted in red are the findings of this study: a) The Arabidopsis P-base methylation pathway is catalyzed by four enzymes, three catalyzing all three methylation steps in planta—NMT1, NMT3, and NMT2.2—and a fourth PEAMT (NMT2.1) much less efficient in methylating PEA, hence mostly catalyzing the two subsequent methylations. b) PC cannot be produced directly from PE (red cross on curved dashed-arrow). c) The methylation of PEA to PMMEA is the sole entry point to PC synthesis (red cross denoting the absence of enzyme for the conversion of PE to PtdMMEA).
